iECIAI1_1343: Alanine and Aspartate Metabolism
Organism: Escherichia coli IAI1
10 reactions and 13 genes.
The model file names no subsystems; reactions are grouped by the subsystem or pathway that their identifiers have in BiGG, VMH, KEGG or MetaCyc, so a group may be only a fragment of its pathway.

reaction | equation | compartment | EC | gene rule | PMID
ALAR: Alanine racemase | L-Alanine <-> D-Alanine | cytosol | 5.1.1.1 | dadX [ECIAI1_1207] or alr [ECIAI1_4284] | -
DAAD: D-Amino acid dehydrogenase | D-Alanine + FAD + H2O -> FADH2 + Ammonium + Pyruvate | cytosol | 1.4.99.1 | dadA [ECIAI1_1206] | -
ALATA_L: L-alanine transaminase | 2-Oxoglutarate + L-Alanine <-> L-Glutamate + Pyruvate | cytosol | 2.6.1.2 | yfbQ [ECIAI1_2364] or yfdZ [ECIAI1_2445] | -
ASPTA: Aspartate transaminase | 2-Oxoglutarate + L-Aspartate <-> L-Glutamate + Oxaloacetate | cytosol | 2.6.1.1 | aspC [ECIAI1_0969] | -
ASNNpp: L-asparaginase | L-Asparagine + H2O -> L-Aspartate + Ammonium | periplasm | 3.5.1.38, 3.5.5.4, 3.5.1.1 | ansB [ECIAI1_3090] | -
VPAMTr_copy2: Valine-pyruvate aminotransferase | 3-Methyl-2-oxobutanoate + L-Alanine -> Pyruvate + L-Valine | cytosol | 2.6.1.66 | avtA [ECIAI1_3739] | -
ASNN: L-asparaginase | L-Asparagine + H2O -> L-Aspartate + Ammonium | cytosol | 3.5.1.38, 3.5.5.4, 3.5.1.1 | ansA [ECIAI1_1830] or iaaA [ECIAI1_0867] | -
ASNS1: Asparagine synthase (glutamine-hydrolysing) | L-Aspartate + ATP C10H12N5O13P3 + L-Glutamine + H2O -> AMP C10H12N5O7P + L-Asparagine + L-Glutamate + H+ + Diphosphate | cytosol | 6.3.5.4 | asnB [ECIAI1_0651] | -
ASNS2: Asparagine synthetase | L-Aspartate + ATP C10H12N5O13P3 + Ammonium -> AMP C10H12N5O7P + L-Asparagine + H+ + Diphosphate | cytosol | 6.3.1.1, 6.3.5.4 | asnA [ECIAI1_3928] | -
ASPT: L-aspartase | L-Aspartate -> Fumarate + Ammonium | cytosol | 4.3.1.1 | aspA [ECIAI1_4372] | -

Genes: dadX, alr, ansA, iaaA, asnB, aspC, yfbQ, yfdZ, ansB, asnA, aspA, dadA, avtA